Organism: Homo sapiens
Source: TRRUST v2
Content: regulatory links found by sentence-based text mining and checked by hand

Activated targets (4):
- BCL2L13 (BCL2 like 13): PMID 20713527
- TLCD3A (TLC domain containing 3A): PMID 20713527
- JUND (JunD proto-oncogene, AP-1 transcription factor subunit): PMID 20713527
- EIF3M (eukaryotic translation initiation factor 3 subunit M): PMID 20713527

Transcription factor: ZIC1 (Zic family zinc finger 1)
